Pathway figure: Schematic representation of the four different metabolite networks analyzed in this report
Paper: Principal Transcriptional Programs Regulating Plant Amino Acid Metabolism in Response to Abiotic Stresses. Hadar Less, et al. Plant Physiol. 2008 May;147(1):316-330. PMC2330312, F1
Possible Homo sapiens genes, matched automatically to the figure's text: SLTM, THRB, TYRP1, TYR, THRA

Caption: Schematic representation of the four different metabolite networks analyzed in this report. The positions of the different amino acids in the different networks are marked with boxes. Biosynthetic/allosteric, biosynthetic/nonallosteric, and catabolic enzymatic steps are indicated by double-headed, black, and white-headed arrows, respectively, while enzymatic steps with no known genes are indicated by gray arrows. Numbers near each arrow refer to enzyme names provided in . A, The network of Lys, Met, and Thr metabolism, composed of three pathways (from Asp to Lys, from Asp to Met, and from Asp to Thr). B, The network of Ile, Leu, and Val metabolism, composed of three pathways (from Thr to Ile, from pyruvate to Val, and from pyruvate to Leu), which were analyzed together (as one pathway). C, The network of Trp, Phe, and Tyr metabolism, composed of tree pathways (from chorismate to Trp, from chorismate to Phe, and from chorismate to Tyr), from which the pathways leading to Phe and Tyr were analyzed together (as one pathway). D, The network of Pro and Arg metabolism, composed of two pathways (from Glu and Orn to Pro and from Glu and Orn to Arg), which were analyzed together (as one pathway). The reasons for the definition and joining of the different pathways are explained in the text. Dotted lines ending with a bar sign represent feedback inhibition loops.
